RHEA:53852: glycocholate + NAD(+) = 7-oxo-glycodeoxycholate + NADH + H(+)

Left side:
- glycocholate: CHEBI:29746; formula C26H42NO6, charge -1; SMILES C[C@H](CCC(=O)NCC(=O)[O-])[C@H]1CC[C@H]2[C@@H]3[C@H](O)C[C@@H]4C[C@H](O)CC[C@]4(C)[C@H]3C[C@H](O)[C@]12C
- NAD(+) [NAD(1−)]: CHEBI:57540; formula C21H26N7O14P2, charge -1; SMILES NC(=O)c1ccc[n+]([C@@H]2O[C@H](COP(=O)([O-])OP(=O)([O-])OC[C@H]3O[C@@H](n4cnc5c(N)ncnc54)[C@H](O)[C@@H]3O)[C@@H](O)[C@H]2O)c1
Right side:
- 7-oxo-glycodeoxycholate [7-oxoglycodeoxycholate]: CHEBI:137824; formula C26H40NO6, charge -1; SMILES C[C@H](CCC(=O)NCC(=O)[O-])[C@H]1CC[C@H]2[C@@H]3C(=O)C[C@@H]4C[C@H](O)CC[C@]4(C)[C@H]3C[C@H](O)[C@]12C
- NADH [NADH(2−)]: CHEBI:57945; formula C21H27N7O14P2, charge -2; SMILES NC(=O)C1=CN([C@@H]2O[C@H](COP(=O)([O-])OP(=O)([O-])OC[C@H]3O[C@@H](n4cnc5c(N)ncnc54)[C@H](O)[C@@H]3O)[C@@H](O)[C@H]2O)C=CC1
- H(+) [hydron]: CHEBI:15378; formula H, charge 1; SMILES [H+]
Reaction SMILES (left to right): [H][C@@]12C[C@H](O)CC[C@]1(C)[C@@]1([H])C[C@H](O)[C@@]3(C)[C@@]([H])(CC[C@]3([H])[C@H](C)CCC(=O)NCC(=O)[O-])[C@]1([H])[C@H](O)C2.NC(=O)C1=CC=C[N+]([C@@H]2O[C@H](COP(=O)([O-])OP(=O)([O-])OC[C@H]3O[C@@H](N4C=NC5=C4N=CN=C5N)[C@H](O)[C@@H]3O)[C@@H](O)[C@H]2O)=C1>>[H][C@]12CC(=O)[C@@]3([H])[C@]4([H])CC[C@]([H])([C@H](C)CCC(=O)NCC(=O)[O-])[C@@]4(C)[C@@H](O)C[C@]3([H])[C@@]1(C)CC[C@@H](O)C2.NC(=O)C1=CN([C@@H]2O[C@H](COP(=O)([O-])OP(=O)([O-])OC[C@H]3O[C@@H](N4C=NC5=C4N=CN=C5N)[C@H](O)[C@@H]3O)[C@@H](O)[C@H]2O)C=CC1.[H+]
Status: approved, chemically balanced.

Enzymes curated in Swiss-Prot (3 proteins, 3 organisms):
- Bacteroides fragilis (strain ATCC 25285 / DSM 2151 / CCUG 4856 / JCM 11019 / LMG 10263 / NCTC 9343 / Onslow / VPI 2553 / EN-2): hdhA, 7alpha-hydroxysteroid dehydrogenase (Q5LA59; physiological direction left-to-right; experimental; PMID:14756531)
- Escherichia coli (strain K12): hdhA, 7alpha-hydroxysteroid dehydrogenase (P0AET8; physiological direction left-to-right; experimental; PMID:2007545)
- Escherichia coli O157:H7: hdhA, 7alpha-hydroxysteroid dehydrogenase (P0AET9; physiological direction left-to-right; by similarity)

Literature: PMID:14756531
